EC 2.7.7.38: 3-deoxy-manno-octulosonate cytidylyltransferase

Other names: CMP-2-keto-3-deoxyoctulosonic acid synthetase; CMP-3-deoxy-D-manno-octulosonate diphosphorylase; CMP-3-deoxy-D-manno-octulosonate pyrophosphorylase; CMP-KDO synthetase
Class: Transferases (EC 2.-.-.-) > Transferring phosphorus-containing groups (EC 2.7.-.-) > Nucleotidyltransferases (EC 2.7.7.-)
Reaction catalysed:
- 3-deoxy-alpha-D-manno-oct-2-ulosonate + CTP = CMP-3-deoxy-beta-D-manno-octulosonate + diphosphate
Rhea reactions: 3-deoxy-alpha-D-manno-oct-2-ulosonate + CTP = CMP-3-deoxy-beta-D-manno-octulosonate + diphosphate (RHEA:23448)
Cofactors recorded on its proteins: Mg(2+) (4)
Pathways recorded on its proteins:
- Nucleotide-sugar biosynthesis; CMP-3-deoxy-D-manno-octulosonate biosynthesis; CMP-3-deoxy-D-manno-octulosonate from 3-deoxy-D-manno-octulosonate and CTP (380)
- Bacterial outer membrane biogenesis; lipopolysaccharide biosynthesis (376)

Swiss-Prot proteins (380 in 373 organisms):
- Acaryochloris marina (strain MBIC 11017): kdsB (B0BZZ7)
- Acidithiobacillus ferrooxidans (strain ATCC 23270 / DSM 14882 / CIP 104768 / NCIMB 8455) (Ferrobacillus ferrooxidans (strain ATCC 23270)): kdsB (B7J514)
- Acidithiobacillus ferrooxidans (strain ATCC 53993 / BNL-5-31) (Leptospirillum ferrooxidans (ATCC 53993)): kdsB (B5EMX4)
- Acidobacterium capsulatum (strain ATCC 51196 / DSM 11244 / BCRC 80197 / JCM 7670 / NBRC 15755 / NCIMB 13165 / 161): kdsB (C1F3B8)
- Acidovorax ebreus (strain TPSY) (Diaphorobacter sp. (strain TPSY)): kdsB (B9MI81)
- Acidovorax sp. (strain JS42): kdsB (A1W894)
- Acinetobacter baumannii (strain AB307-0294): kdsB (B7H3M4)
- Acinetobacter baumannii (strain ACICU): kdsB (B2HZD0)
- Acinetobacter baumannii (strain ATCC 17978 / DSM 105126 / CIP 53.77 / LMG 1025 / NCDC KC755 / 5377): kdsB (A3M4Z0)
- Acinetobacter baumannii (strain AYE): kdsB (B0VD12)
- Acinetobacter baumannii (strain SDF): kdsB (B0VMY7)
- Acinetobacter baylyi (strain ATCC 33305 / BD413 / ADP1): kdsB (Q6F9X2)
- Actinobacillus pleuropneumoniae serotype 3 (strain JL03): kdsB (B0BRZ1)
- Actinobacillus pleuropneumoniae serotype 5b (strain L20): kdsB1 (A3MYF7), kdsB2 (A3N2M5)
- Actinobacillus pleuropneumoniae serotype 7 (strain AP76): kdsB (B3GZS5)
- Actinobacillus succinogenes (strain ATCC 55618 / DSM 22257 / CCUG 43843 / 130Z): kdsB (A6VQ31)
- Aeromonas hydrophila subsp. hydrophila (strain ATCC 7966 / DSM 30187 / BCRC 13018 / CCUG 14551 / JCM 1027 / KCTC 2358 / NCIMB 9240 / NCTC 8049): kdsB (A0KLX9)
- Aeromonas salmonicida (strain A449): kdsB (A4SL70)
- Afipia carboxidovorans (strain ATCC 49405 / DSM 1227 / KCTC 32145 / OM5) (Oligotropha carboxidovorans): kdsB (B6JJE4)
- Agrobacterium fabrum (strain C58 / ATCC 33970) (Agrobacterium tumefaciens (strain C58)): kdsB (A9CKP8)
- Albidiferax ferrireducens (strain ATCC BAA-621 / DSM 15236 / T118) (Rhodoferax ferrireducens): kdsB (Q21TN7)
- Alcanivorax borkumensis (strain ATCC 700651 / DSM 11573 / NCIMB 13689 / SK2): kdsB (Q0VQP3)
- Aliivibrio fischeri (strain ATCC 700601 / ES114) (Vibrio fischeri): kdsB (Q5E0E9)
- Aliivibrio fischeri (strain MJ11) (Vibrio fischeri): kdsB (B5ETK7)
- Aliivibrio salmonicida (strain LFI1238) (Vibrio salmonicida (strain LFI1238)): kdsB (B6ES02)
- Alkalilimnicola ehrlichii (strain ATCC BAA-1101 / DSM 17681 / MLHE-1): kdsB (Q0A8Q5)
- Alteromonas mediterranea (strain DSM 17117 / CIP 110805 / LMG 28347 / Deep ecotype): kdsB (B4RYE4)
- Anaeromyxobacter dehalogenans (strain 2CP-C): kdsB (Q2IH80)
- Anaeromyxobacter dehalogenans (strain ATCC BAA-258 / DSM 21875 / 2CP-1): kdsB (B8JBN7)
- Anaeromyxobacter sp. (strain Fw109-5): kdsB (A7HIF1)
- Anaeromyxobacter sp. (strain K): kdsB (B4UIT7)
- Aquifex aeolicus (strain VF5): kdsB (O66914)
- Arabidopsis thaliana (Mouse-ear cress): KDSB (Q9C920)
- Aromatoleum aromaticum (strain DSM 19018 / LMG 30748 / EbN1) (Azoarcus sp. (strain EbN1)): kdsB (Q5P107)
- Azoarcus olearius: kdsB (A1K5I4)
- Azorhizobium caulinodans (strain ATCC 43989 / DSM 5975 / JCM 20966 / LMG 6465 / NBRC 14845 / NCIMB 13405 / ORS 571): kdsB (A8IGU8)
- Bacteroides thetaiotaomicron (strain ATCC 29148 / DSM 2079 / JCM 5827 / CCUG 10774 / NCTC 10582 / VPI-5482 / E50): kdsB (Q8A9S0)
- Bartonella bacilliformis (strain ATCC 35685 / KC583 / Herrer 020/F12,63): kdsB (A1UU32)
- Bartonella henselae (strain ATCC 49882 / DSM 28221 / CCUG 30454 / Houston 1) (Rochalimaea henselae): kdsB (Q6G4U6)
- Bartonella quintana (strain Toulouse) (Rochalimaea quintana): kdsB (Q6G0M4)
- Bartonella tribocorum (strain DSM 28219 / CCUG 45778 / CIP 105476 / IBS 506): kdsB (A9IMZ3)
- Bdellovibrio bacteriovorus (strain ATCC 15356 / DSM 50701 / NCIMB 9529 / HD100): kdsB (Q6MPP1)
- Blochmanniella floridana: kdsB (Q7VR47)
- Blochmanniella pennsylvanica (strain BPEN): kdsB (Q492T2)
- Bordetella avium (strain 197N): kdsB (Q2KZE5)
- Bordetella bronchiseptica (strain ATCC BAA-588 / NCTC 13252 / RB50) (Alcaligenes bronchisepticus): kdsB (Q7WKU7)
- Bordetella parapertussis (strain 12822 / ATCC BAA-587 / NCTC 13253): kdsB (Q7W7F9)
- Bordetella pertussis (strain Tohama I / ATCC BAA-589 / NCTC 13251): kdsB (Q7VVB0)
- Bordetella petrii (strain ATCC BAA-461 / DSM 12804 / CCUG 43448 / CIP 107267 / Se-1111R): kdsB (A9IQ35)
- Bradyrhizobium diazoefficiens (strain JCM 10833 / BCRC 13528 / IAM 13628 / NBRC 14792 / USDA 110): kdsB (Q89UJ4)
- Bradyrhizobium sp. (strain BTAi1 / ATCC BAA-1182): kdsB (A5ERZ6)
- Bradyrhizobium sp. (strain ORS 278): kdsB (A4YLY9)
- Brucella abortus (strain 2308): kdsB (Q2YPQ5)
- Brucella abortus (strain S19): kdsB (B2S7U2)
- Brucella abortus biovar 1 (strain 9-941): kdsB (Q57FX6)
- Brucella anthropi (strain ATCC 49188 / DSM 6882 / CCUG 24695 / JCM 21032 / LMG 3331 / NBRC 15819 / NCTC 12168 / Alc 37) (Ochrobactrum anthropi): kdsB (A6WUU4)
- Brucella canis (strain ATCC 23365 / NCTC 10854 / RM-666): kdsB (A9M6P3)
- Brucella melitensis biotype 1 (strain ATCC 23456 / CCUG 17765 / NCTC 10094 / 16M): kdsB (Q8YEH4)
- Brucella melitensis biotype 2 (strain ATCC 23457): kdsB (C0RGA2)
- Brucella ovis (strain ATCC 25840 / 63/290 / NCTC 10512): kdsB (A5VMY8)
- Brucella suis (strain ATCC 23445 / NCTC 10510): kdsB (B0CI58)
- Brucella suis biovar 1 (strain 1330): kdsB (Q8G3B2)
- Burkholderia ambifaria (strain ATCC BAA-244 / DSM 16087 / CCUG 44356 / LMG 19182 / AMMD) (Burkholderia cepacia (strain AMMD)): kdsB1 (Q0BCH2), kdsB2 (Q0B295)
- Burkholderia ambifaria (strain MC40-6): kdsB1 (B1YVD9), kdsB2 (B1Z3N9)
- Burkholderia cenocepacia (strain ATCC BAA-245 / DSM 16553 / LMG 16656 / NCTC 13227 / J2315 / CF5610) (Burkholderia cepacia (strain J2315)): kdsB (B4E9G0)
- Burkholderia cenocepacia (strain HI2424): kdsB (A0K9X0)
- Burkholderia lata (strain ATCC 17760 / DSM 23089 / LMG 22485 / NCIMB 9086 / R18194 / 383): kdsB1 (Q39DJ4), kdsB2 (Q39M82)
- Burkholderia mallei (strain ATCC 23344): kdsB (Q62HI2)
- Burkholderia mallei (strain NCTC 10229): kdsB (A2S515)
- Burkholderia mallei (strain NCTC 10247): kdsB (A3MN47)
- Burkholderia mallei (strain SAVP1): kdsB (A1V116)
- Burkholderia multivorans (strain ATCC 17616 / 249): kdsB (A9AGK2)
- Burkholderia orbicola (strain AU 1054): kdsB (Q1BU67)
- Burkholderia orbicola (strain MC0-3): kdsB (B1JXF7)
- Burkholderia pseudomallei (strain 1106a): kdsB (A3NS88)
- Burkholderia pseudomallei (strain 1710b): kdsB (Q3JVB0)
- Burkholderia pseudomallei (strain 668): kdsB (A3N6K5)
- Burkholderia pseudomallei (strain K96243): kdsB (Q63WL5)
- Burkholderia thailandensis (strain ATCC 700388 / DSM 13276 / CCUG 48851 / CIP 106301 / E264): kdsB (Q2T0K3)
- Burkholderia vietnamiensis (strain G4 / LMG 22486) (Burkholderia cepacia (strain R1808)): kdsB (A4JH79)
- Cellvibrio japonicus (strain Ueda107) (Pseudomonas fluorescens subsp. cellulosa): kdsB (B3PFR9)
- Chelativorans sp. (strain BNC1): kdsB (Q11AX2)
- Chlamydia abortus (strain DSM 27085 / S26/3) (Chlamydophila abortus): kdsB (Q5L5S2)
- Chlamydia caviae (strain ATCC VR-813 / DSM 19441 / 03DC25 / GPIC) (Chlamydophila caviae): kdsB (Q822T3)
- Chlamydia felis (strain Fe/C-56) (Chlamydophila felis): kdsB (Q254V8)
- Chlamydia muridarum (strain MoPn / Nigg): kdsB (Q9PKL1)
- Chlamydia pneumoniae (Chlamydophila pneumoniae): kdsB (Q9Z8U9)
- Chlamydia trachomatis serovar A (strain ATCC VR-571B / DSM 19440 / HAR-13): kdsB (Q3KMI0)
- Chlamydia trachomatis serovar D (strain ATCC VR-885 / DSM 19411 / UW-3/Cx): kdsB (P0CD75)
- Chlamydia trachomatis serovar L2 (strain ATCC VR-902B / DSM 19102 / 434/Bu): kdsB (B0B9T2)
- Chlamydia trachomatis serovar L2b (strain UCH-1/proctitis): kdsB (B0BBG2)
- Chlorobaculum parvum (strain DSM 263 / NCIMB 8327) (Chlorobium vibrioforme subsp. thiosulfatophilum): kdsB (B3QL08)
- Chlorobaculum tepidum (strain ATCC 49652 / DSM 12025 / NBRC 103806 / TLS) (Chlorobium tepidum): kdsB (Q8KBF7)
- Chlorobium chlorochromatii (strain CaD3): kdsB (Q3ATT2)
- Chlorobium limicola (strain DSM 245 / NBRC 103803 / 6330): kdsB (B3EG58)
- Chlorobium luteolum (strain DSM 273 / BCRC 81028 / 2530) (Pelodictyon luteolum): kdsB (Q3B604)
- Chlorobium phaeobacteroides (strain BS1): kdsB (B3EMY6)
- Chlorobium phaeobacteroides (strain DSM 266 / SMG 266 / 2430): kdsB (A1BI64)
- Chlorobium phaeovibrioides (strain DSM 265 / 1930) (Prosthecochloris vibrioformis (strain DSM 265)): kdsB (A4SD67)
- Chloroherpeton thalassium (strain ATCC 35110 / GB-78): kdsB (B3QTV9)
- Christiangramia forsetii (strain DSM 17595 / CGMCC 1.15422 / KT0803) (Gramella forsetii): kdsB (A0M2E8)
- Chromobacterium violaceum (strain ATCC 12472 / DSM 30191 / JCM 1249 / CCUG 213 / NBRC 12614 / NCIMB 9131 / NCTC 9757 / MK): kdsB (Q7NSS6)
- Chromohalobacter israelensis (strain ATCC BAA-138 / DSM 3043 / CIP 106854 / NCIMB 13768 / 1H11) (Chromohalobacter salexigens): kdsB (Q1QX66)
- Citrifermentans bemidjiense (strain ATCC BAA-1014 / DSM 16622 / JCM 12645 / Bem) (Geobacter bemidjiensis): kdsB (B5E8N2)
- Citrobacter koseri (strain ATCC BAA-895 / CDC 4225-83 / SGSC4696): kdsB (A8AIG3)
- Colwellia psychrerythraea (strain 34H / ATCC BAA-681) (Vibrio psychroerythus): kdsB (Q483B3)
- Coxiella burnetii (strain CbuG_Q212) (Coxiella burnetii (strain Q212)): kdsB (B6J1K0)
- Coxiella burnetii (strain CbuK_Q154) (Coxiella burnetii (strain Q154)): kdsB (B6J8F8)
- Coxiella burnetii (strain Dugway 5J108-111): kdsB (A9KEB5)
- Coxiella burnetii (strain RSA 331 / Henzerling II): kdsB (A9NBW9)
- Coxiella burnetii (strain RSA 493 / Nine Mile phase I): kdsB (Q83E52)
- Cronobacter sakazakii (strain ATCC BAA-894) (Enterobacter sakazakii): kdsB (A7MEV1)
- Cupriavidus necator (strain ATCC 17699 / DSM 428 / KCTC 22496 / NCIMB 10442 / H16 / Stanier 337) (Ralstonia eutropha): kdsB (Q0KE19)
- Cupriavidus pinatubonensis (strain JMP 134 / LMG 1197) (Cupriavidus necator (strain JMP 134)): kdsB (Q475G0)
- Cupriavidus taiwanensis (strain DSM 17343 / BCRC 17206 / CCUG 44338 / CIP 107171 / LMG 19424 / R1) (Ralstonia taiwanensis (strain LMG 19424)): kdsB (B3R0X8)
- Cytophaga hutchinsonii (strain ATCC 33406 / DSM 1761 / CIP 103989 / NBRC 15051 / NCIMB 9469 / D465): kdsB (Q11R71)
- Dechloromonas aromatica (strain RCB): kdsB (Q47B45)
- Delftia acidovorans (strain DSM 14801 / SPH-1): kdsB (A9BWI2)
- Desulfatibacillum aliphaticivorans: kdsB (B8FKL0)
- Desulfosudis oleivorans (strain DSM 6200 / JCM 39069 / Hxd3) (Desulfococcus oleovorans): kdsB (A8ZWH0)
- Dichelobacter nodosus (strain VCS1703A): kdsB (A5EW69)
- Ectopseudomonas mendocina (strain ymp) (Pseudomonas mendocina): kdsB (A4XSR4)
- Edwardsiella ictaluri (strain 93-146): kdsB (C5BAD7)
- Elusimicrobium minutum (strain Pei191): kdsB (B2KD62)
- Enterobacter sp. (strain 638): kdsB (A4W8T7)
- Erwinia tasmaniensis (strain DSM 17950 / CFBP 7177 / CIP 109463 / NCPPB 4357 / Et1/99): kdsB (B2VC71)
- Escherichia coli: kpsU (P42215), kpsU (P42216)
- Escherichia coli (strain 55989 / EAEC): kdsB (B7LE16)
- Escherichia coli (strain ATCC 8739 / DSM 1576 / NBRC 3972 / NCIMB 8545 / WDCM 00012 / Crooks): kdsB (B1IW13)
- Escherichia coli (strain K12 / DH10B): kdsB (B1X8M2)
- Escherichia coli (strain K12 / MC4100 / BW2952): kdsB (C4ZQ44)
- Escherichia coli (strain K12): kdsB (P04951)
- Escherichia coli (strain SE11): kdsB (B6I8Z0)
- Escherichia coli O127:H6 (strain E2348/69 / EPEC): kdsB (B7UN04)
- Escherichia coli O139:H28 (strain E24377A / ETEC): kdsB (A7ZK07)
- Escherichia coli O157:H7: kdsB (Q8XDG6)
- Escherichia coli O157:H7 (strain EC4115 / EHEC): kdsB (B5YT52)
- Escherichia coli O6:H1 (strain CFT073 / ATCC 700928 / UPEC): kdsB (Q8FJA9)
- Escherichia coli O8 (strain IAI1): kdsB (B7M847)
- Escherichia coli O9:H4 (strain HS): kdsB (A7ZYM0)
- Escherichia fergusonii (strain ATCC 35469 / DSM 13698 / CCUG 18766 / IAM 14443 / JCM 21226 / LMG 7866 / NBRC 102419 / NCTC 12128 / CDC 0568-73): kdsB (B7LN80)
- Flavobacterium johnsoniae (strain ATCC 17061 / DSM 2064 / JCM 8514 / BCRC 14874 / CCUG 350202 / NBRC 14942 / NCIMB 11054 / UW101) (Cytophaga johnsonae): kdsB (A5FBA3)
- Flavobacterium psychrophilum (strain ATCC 49511 / DSM 21280 / CIP 103535 / JIP02/86): kdsB (A6GYA2)
- Francisella philomiragia subsp. philomiragia (strain ATCC 25017 / CCUG 19701 / FSC 153 / O#319-036): kdsB (B0U168)
- Francisella tularensis subsp. holarctica (strain FTNF002-00 / FTA): kdsB (A7NDA8)
- Francisella tularensis subsp. holarctica (strain LVS): kdsB (Q2A2J8)
- Francisella tularensis subsp. holarctica (strain OSU18): kdsB (Q0BL48)
- Francisella tularensis subsp. mediasiatica (strain FSC147): kdsB (B2SG51)
- Francisella tularensis subsp. novicida (strain ATCC 15482 / CCUG 33449 / U112): kdsB (A0Q5R0)
- Francisella tularensis subsp. tularensis (strain FSC 198): kdsB (Q14GD1)
- Francisella tularensis subsp. tularensis (strain SCHU S4 / Schu 4): kdsB (Q5NEX8)
- Francisella tularensis subsp. tularensis (strain WY96-3418): kdsB (A4IX75)
- Fusobacterium nucleatum subsp. nucleatum (strain ATCC 25586 / DSM 15643 / BCRC 10681 / CIP 101130 / JCM 8532 / KCTC 2640 / LMG 13131 / VPI 4355): kdsB (Q8RFA8)
- Gemmatimonas aurantiaca (strain DSM 14586 / JCM 11422 / NBRC 100505 / T-27): kdsB (C1A8V7)
- Geobacter metallireducens (strain ATCC 53774 / DSM 7210 / GS-15): kdsB (Q39W63)
- Geobacter sp. (strain M21): kdsB (C6E0M8)
- Geobacter sulfurreducens (strain ATCC 51573 / DSM 12127 / PCA): kdsB (Q74BY2)
- Geotalea daltonii (strain DSM 22248 / JCM 15807 / FRC-32) (Geobacter daltonii): kdsB (B9M9Q4)
- Geotalea uraniireducens (strain Rf4) (Geobacter uraniireducens): kdsB (A5G5T4)
- Glaesserella parasuis serovar 5 (strain SH0165) (Haemophilus parasuis): kdsB (B8F5J5)
- Haemophilus ducreyi (strain 35000HP / ATCC 700724): kdsB (Q7VNY6)
- Haemophilus influenzae (strain 86-028NP): kdsB (Q4QPI6)
- Haemophilus influenzae (strain ATCC 51907 / DSM 11121 / KW20 / Rd): kdsB (P44490)
- Haemophilus influenzae (strain PittEE): kdsB (A5UB81)
- Haemophilus influenzae (strain PittGG): kdsB (A5UFM6)
- Hahella chejuensis (strain KCTC 2396): kdsB (Q2SIN2)
- Halorhodospira halophila (strain DSM 244 / SL1) (Ectothiorhodospira halophila (strain DSM 244 / SL1)): kdsB (A1WWF7)
- Helicobacter acinonychis (strain Sheeba): kdsB (Q17YX7)
- Helicobacter pylori (strain ATCC 700392 / 26695) (Campylobacter pylori): kdsB (O25016)
- Helicobacter pylori (strain DSM 105292 / G27): kdsB (B5Z9Z7)
- Helicobacter pylori (strain HPAG1): kdsB (Q1CUS2)
- Helicobacter pylori (strain J99 / ATCC 700824) (Campylobacter pylori J99): kdsB (Q9ZMK4)
- Helicobacter pylori (strain P12): kdsB (B6JKG1)
- Helicobacter pylori (strain Shi470): kdsB (B2US61)
- Herminiimonas arsenicoxydans: kdsB (A4G7X9)
- Histophilus somni (strain 129Pt) (Haemophilus somnus): kdsB (Q0I2X5)
- Histophilus somni (strain 2336) (Haemophilus somnus): kdsB (B0UT79)
- Hydrogenovibrio crunogenus (strain DSM 25203 / XCL-2) (Thiomicrospira crunogena): kdsB1 (Q31H18), kdsB2 (Q31DP4)
- Idiomarina loihiensis (strain ATCC BAA-735 / DSM 15497 / L2-TR): kdsB (Q5QU39)
- Janthinobacterium sp. (strain Marseille) (Minibacterium massiliensis): kdsB (A6T170)
- Klebsiella pneumoniae subsp. pneumoniae (strain ATCC 700721 / MGH 78578): kdsB (A6T710)
- Klebsiella variicola (strain 342) (Klebsiella pneumoniae): kdsB (B5XY79)
- Koribacter versatilis (strain Ellin345): kdsB (Q1IU72)
- Lawsonia intracellularis (strain PHE/MN1-00): kdsB (Q1MPN4)
- Legionella pneumophila (strain Corby): kdsB (A5ID77)
- Legionella pneumophila (strain Lens): kdsB (Q5WVD2)
- Legionella pneumophila (strain Paris): kdsB (Q5X3Y7)
- Legionella pneumophila subsp. pneumophila (strain Philadelphia 1 / ATCC 33152 / DSM 7513): kdsB (Q5ZU88)
- Leptospira biflexa serovar Patoc (strain Patoc 1 / ATCC 23582 / Paris): kdsB (B0SK97)
- Leptospira biflexa serovar Patoc (strain Patoc 1 / Ames): kdsB (B0SA58)
- Leptospira borgpetersenii serovar Hardjo-bovis (strain JB197): kdsB (Q04VK9)
- Leptospira borgpetersenii serovar Hardjo-bovis (strain L550): kdsB (Q04XW6)
- Leptospira interrogans serogroup Icterohaemorrhagiae serovar Lai (strain 56601): kdsB (Q8F0C3)
- Leptospira interrogans serogroup Icterohaemorrhagiae serovar copenhageni (strain Fiocruz L1-130): kdsB (Q72UN2)
- Leptothrix cholodnii (strain ATCC 51168 / LMG 8142 / SP-6) (Leptothrix discophora (strain SP-6)): kdsB (B1Y6I6)
- Mannheimia succiniciproducens (strain KCTC 0769BP / MBEL55E): kdsB (Q65U18)
- Maricaulis maris (strain MCS10) (Caulobacter maris): kdsB (Q0AST1)
- Marinobacter nauticus (strain ATCC 700491 / DSM 11845 / VT8) (Marinobacter aquaeolei): kdsB (A1U1F3)
- Marinomonas sp. (strain MWYL1): kdsB (A6VUC8)
- Mesorhizobium japonicum (strain LMG 29417 / CECT 9101 / MAFF 303099) (Mesorhizobium loti (strain MAFF 303099)): kdsB (Q98BN3)
- Methylibium petroleiphilum (strain ATCC BAA-1232 / LMG 22953 / PM1): kdsB (A2SIQ3)
- Methylobacillus flagellatus (strain ATCC 51484 / DSM 6875 / VKM B-1610 / KT): kdsB (Q1GZI3)
- Methylobacterium nodulans (strain LMG 21967 / CNCM I-2342 / ORS 2060): kdsB (B8ICG5)
- Methylobacterium radiotolerans (strain ATCC 27329 / DSM 1819 / JCM 2831 / NBRC 15690 / NCIMB 10815 / 0-1): kdsB (B1LVX5)
- Methylobacterium sp. (strain 4-46): kdsB (B0UNK9)
- Methylococcus capsulatus (strain ATCC 33009 / NCIMB 11132 / Bath): kdsB (Q60B47)
- Methylorubrum extorquens (strain CM4 / NCIMB 13688) (Methylobacterium extorquens): kdsB (B7L043)
- Methylorubrum extorquens (strain PA1) (Methylobacterium extorquens): kdsB (A9VZK8)
- Methylorubrum populi (strain ATCC BAA-705 / NCIMB 13946 / BJ001) (Methylobacterium populi): kdsB (B1ZJ23)
- Myxococcus xanthus (strain DK1622): kdsB (Q1DDB3)
- Neisseria gonorrhoeae (strain ATCC 700825 / FA 1090): kdsB (Q5F9Y9)
- Neisseria gonorrhoeae (strain NCCP11945): kdsB (B4RJR9)
- Neisseria meningitidis serogroup A / serotype 4A (strain DSM 15465 / Z2491): kdsB (A1IQS6)
- Neisseria meningitidis serogroup B (strain ATCC BAA-335 / MC58): kdsB (Q9K0D6)
- Neisseria meningitidis serogroup C (strain 053442): kdsB (A9M2V7)
- Neisseria meningitidis serogroup C / serotype 2a (strain ATCC 700532 / DSM 15464 / FAM18): kdsB (A1KST6)
- Nitratidesulfovibrio vulgaris (strain ATCC 29579 / DSM 644 / CCUG 34227 / NCIMB 8303 / VKM B-1760 / Hildenborough) (Desulfovibrio vulgaris): kdsB (Q726J3)
- Nitratidesulfovibrio vulgaris (strain DP4) (Desulfovibrio vulgaris): kdsB (A1VA25)
- Nitratidesulfovibrio vulgaris (strain DSM 19637 / Miyazaki F) (Desulfovibrio vulgaris): kdsB (B8DIL4)
- Nitratiruptor sp. (strain SB155-2): kdsB (A6Q3P4)
- Nitrobacter hamburgensis (strain DSM 10229 / NCIMB 13809 / X14): kdsB (Q1QR80)
- Nitrobacter winogradskyi (strain ATCC 25391 / DSM 10237 / CIP 104748 / NCIMB 11846 / Nb-255): kdsB (Q3SVY8)
- Nitrosococcus oceani (strain ATCC 19707 / BCRC 17464 / JCM 30415 / NCIMB 11848 / C-107): kdsB (Q3J7B0)
- Oleidesulfovibrio alaskensis (strain ATCC BAA-1058 / DSM 17464 / G20) (Desulfovibrio alaskensis): kdsB (Q30V56)
- Parabacteroides distasonis (strain ATCC 8503 / DSM 20701 / CIP 104284 / JCM 5825 / NCTC 11152): kdsB (A6L9D4)
- Paraburkholderia phymatum (strain DSM 17167 / CIP 108236 / LMG 21445 / STM815) (Burkholderia phymatum): kdsB (B2JDV2)
- Paraburkholderia phytofirmans (strain DSM 17436 / LMG 22146 / PsJN) (Burkholderia phytofirmans): kdsB1 (B2T6M3), kdsB2 (B2TAY9)
- Paraburkholderia xenovorans (strain LB400): kdsB (Q13UR9)
- Paracidovorax citrulli (strain AAC00-1) (Acidovorax citrulli): kdsB (A1TQ97)
- Paramagnetospirillum magneticum (strain ATCC 700264 / AMB-1) (Magnetospirillum magneticum): kdsB (Q2VZK3)
- Parvibaculum lavamentivorans (strain DS-1 / DSM 13023 / NCIMB 13966): kdsB (A7HPP1)
- Pasteurella multocida (strain Pm70): kdsB (P57883)
- Pectobacterium atrosepticum (strain SCRI 1043 / ATCC BAA-672) (Erwinia carotovora subsp. atroseptica): kdsB (Q6D440)
- Pectobacterium carotovorum subsp. carotovorum (strain PC1): kdsB (C6DFA4)
- Pelobacter propionicus (strain DSM 2379 / NBRC 103807 / OttBd1): kdsB (A1APF8)
- Pelodictyon phaeoclathratiforme (strain DSM 5477 / BU-1): kdsB (B4SES6)
- Phocaeicola vulgatus (strain ATCC 8482 / DSM 1447 / JCM 5826 / CCUG 4940 / NBRC 14291 / NCTC 11154) (Bacteroides vulgatus): kdsB (A6L5J0)
- Photobacterium profundum (strain SS9): kdsB (Q6LPK9)
- Photorhabdus laumondii subsp. laumondii (strain DSM 15139 / CIP 105565 / TT01) (Photorhabdus luminescens subsp. laumondii): kdsB (Q7N6C2)
- Polaromonas naphthalenivorans (strain CJ2): kdsB (A1VNK3)
- Polaromonas sp. (strain JS666 / ATCC BAA-500): kdsB (Q129C7)
- Polynucleobacter asymbioticus (strain DSM 18221 / CIP 109841 / QLW-P1DMWA-1) (Polynucleobacter necessarius subsp. asymbioticus): kdsB (A4SVI9)
- Polynucleobacter necessarius subsp. necessarius (strain STIR1): kdsB (B1XTC6)
- Porphyromonas gingivalis (strain ATCC 33277 / DSM 20709 / CIP 103683 / JCM 12257 / NCTC 11834 / 2561): kdsB (B2RLM4)
- Porphyromonas gingivalis (strain ATCC BAA-308 / W83): kdsB (Q7MTW6)
- Prosthecochloris aestuarii (strain DSM 271 / SK 413): kdsB (B4S4I2)
- Proteus mirabilis (strain HI4320): kdsB (B4ET34)
- Protochlamydia amoebophila (strain UWE25): kdsB (Q6MD00)
- Pseudoalteromonas atlantica (strain T6c / ATCC BAA-1087): kdsB (Q15UY4)
- Pseudoalteromonas translucida (strain TAC 125): kdsB (Q3IGX8)
- Pseudomonas aeruginosa (strain ATCC 15692 / DSM 22644 / CIP 104116 / JCM 14847 / LMG 12228 / 1C / PRS 101 / PAO1): kdsB (Q9HZM5)
- Pseudomonas aeruginosa (strain LESB58): kdsB (B7V149)
- Pseudomonas aeruginosa (strain UCBPP-PA14): kdsB (Q02PE2)
- Pseudomonas entomophila (strain DSM 28517 / CCUG 61470 / CECT 7985 / L48): kdsB (Q1ICZ9)
- Pseudomonas fluorescens (strain ATCC BAA-477 / NRRL B-23932 / Pf-5): kdsB (Q4KFT3)
- Pseudomonas fluorescens (strain Pf0-1): kdsB (Q3K8J4)
- Pseudomonas fluorescens (strain SBW25): kdsB (C3JY27)
- Pseudomonas paraeruginosa (strain DSM 24068 / PA7) (Pseudomonas aeruginosa (strain PA7)): kdsB (A6V3B9)
- Pseudomonas putida (strain ATCC 47054 / DSM 6125 / CFBP 8728 / NCIMB 11950 / KT2440): kdsB (Q88LM7)
- Pseudomonas putida (strain GB-1): kdsB (B0KF43)
- Pseudomonas putida (strain W619): kdsB (B1J508)
- Pseudomonas savastanoi pv. phaseolicola (strain 1448A / Race 6) (Pseudomonas syringae pv. phaseolicola (strain 1448A / Race 6)): kdsB (Q48L52)
- Pseudomonas syringae pv. syringae (strain B728a): kdsB (Q4ZVY8)
- Pseudomonas syringae pv. tomato (strain ATCC BAA-871 / DC3000): kdsB (Q87YF7)
- Psychrobacter arcticus (strain DSM 17307 / VKM B-2377 / 273-4): kdsB (Q4FS44)
- Psychrobacter cryohalolentis (strain ATCC BAA-1226 / DSM 17306 / VKM B-2378 / K5): kdsB (Q1QBV8)
- Psychrobacter sp. (strain PRwf-1): kdsB (A5WF97)
- Psychromonas ingrahamii (strain DSM 17664 / CCUG 51855 / 37): kdsB (A1STD0)
- Ralstonia nicotianae (strain ATCC BAA-1114 / GMI1000) (Ralstonia solanacearum): kdsB (Q8XWE2)
- Ralstonia pickettii (strain 12J): kdsB (B2UB84)
- Rhizobium etli (strain ATCC 51251 / DSM 11541 / JCM 21823 / NBRC 15573 / CFN 42): kdsB (Q2KDX9)
- Rhizobium etli (strain CIAT 652): kdsB (B3PXG0)
- Rhizobium johnstonii (strain DSM 114642 / LMG 32736 / 3841) (Rhizobium leguminosarum bv. viciae): kdsB (Q1MN23)
- Rhizobium leguminosarum bv. trifolii (strain WSM2304): kdsB (B5ZWP0)
- Rhizobium meliloti (strain 1021) (Ensifer meliloti) (Sinorhizobium meliloti): kdsB (Q92SX6)
- Rhizobium rhizogenes (strain K84 / ATCC BAA-868) (Agrobacterium radiobacter): kdsB (B9JGV0)
- Rhodopirellula baltica (strain DSM 10527 / NCIMB 13988 / SH1): kdsB (Q7UI86)
- Rhodopseudomonas palustris (strain ATCC BAA-98 / CGA009): kdsB (Q6N3J9)
- Rhodopseudomonas palustris (strain BisA53): kdsB (Q07K36)
- Rhodopseudomonas palustris (strain BisB18): kdsB (Q210C0)
- Rhodopseudomonas palustris (strain BisB5): kdsB (Q133H9)
- Rhodopseudomonas palustris (strain HaA2): kdsB (Q2IZ84)
- Rhodopseudomonas palustris (strain TIE-1): kdsB (B3QGN5)
- Rhodospirillum centenum (strain ATCC 51521 / SW): kdsB (B6IWU1)
- Rhodospirillum rubrum (strain ATCC 11170 / ATH 1.1.1 / DSM 467 / LMG 4362 / NCIMB 8255 / S1): kdsB (Q2RPI7)
- Rickettsia africae (strain ESF-5): kdsB (C3PN96)
- Rickettsia akari (strain Hartford): kdsB (A8GN86)
- Rickettsia bellii (strain OSU 85-389): kdsB (A8GW69)
- Rickettsia bellii (strain RML369-C): kdsB (Q1RHU5)
- Rickettsia canadensis (strain McKiel): kdsB (A8EZ55)
- Rickettsia conorii (strain ATCC VR-613 / Malish 7): kdsB (Q92I96)
- Rickettsia felis (strain ATCC VR-1525 / URRWXCal2) (Rickettsia azadi): kdsB (Q4ULX8)
- Rickettsia massiliae (strain Mtu5): kdsB (A8F1E9)
- Rickettsia peacockii (strain Rustic): kdsB (C4K2D9)
- Rickettsia prowazekii (strain Madrid E): kdsB (Q9ZDF0)
- Rickettsia rickettsii (strain Iowa): kdsB (B0BXB4)
- Rickettsia rickettsii (strain Sheila Smith): kdsB (A8GRV7)
- Rickettsia typhi (strain ATCC VR-144 / Wilmington): kdsB (Q68WZ5)
- Ruthia magnifica subsp. Calyptogena magnifica: kdsB (A1AXA1)
- Saccharophagus degradans (strain 2-40 / ATCC 43961 / DSM 17024): kdsB (Q21J11)
- Salmonella agona (strain SL483): kdsB (B5F1S0)
- Salmonella arizonae (strain ATCC BAA-731 / CDC346-86 / RSK2980): kdsB (A9MHW5)
- Salmonella choleraesuis (strain SC-B67): kdsB (Q57R10)
- Salmonella dublin (strain CT_02021853): kdsB (B5FQ61)
- Salmonella enteritidis PT4 (strain P125109): kdsB (B5QZC2)
- Salmonella gallinarum (strain 287/91 / NCTC 13346): kdsB (B5R8K5)
- Salmonella heidelberg (strain SL476): kdsB (B4TDQ5)
- Salmonella newport (strain SL254): kdsB (B4T152)
- Salmonella paratyphi A (strain AKU_12601): kdsB (B5BBP0)
- Salmonella paratyphi A (strain ATCC 9150 / SARB42): kdsB (Q5PGF5)
- Salmonella paratyphi B (strain ATCC BAA-1250 / SPB7): kdsB (A9N7U4)
- Salmonella paratyphi C (strain RKS4594): kdsB (C0PXV5)
- Salmonella schwarzengrund (strain CVM19633): kdsB (B4TRV0)
- Salmonella typhi: kdsB (Q8Z800)
- Salmonella typhimurium (strain LT2 / SGSC1412 / ATCC 700720): kdsB (Q8ZQC0)
- Serratia proteamaculans (strain 568): kdsB (A8GCI3)
- Shigella boydii serotype 18 (strain CDC 3083-94 / BS512): kdsB (B2TUG1)
- Shigella boydii serotype 4 (strain Sb227): kdsB (Q31YT2)
- Shigella dysenteriae serotype 1 (strain Sd197): kdsB (Q32E38)
- Shigella flexneri: kdsB (Q83LN8)
- Shigella flexneri serotype 5b (strain 8401): kdsB (Q0SWZ7)
- Shigella sonnei (strain Ss046): kdsB (Q3Z3K3)
- Sinorhizobium medicae (strain WSM419) (Ensifer medicae): kdsB (A6UF15)
- Sodalis glossinidius (strain morsitans): kdsB (Q2NUA2)
- Solibacter usitatus (strain Ellin6076): kdsB (Q01T78)
- Stenotrophomonas maltophilia (strain K279a): kdsB (B2FK23)
- Stenotrophomonas maltophilia (strain R551-3): kdsB (B4SQQ0)
- Synechococcus elongatus (strain ATCC 33912 / PCC 7942 / FACHB-805) (Anacystis nidulans R2): kdsB (Q31KU9)
- Synechococcus sp. (strain ATCC 27144 / PCC 6301 / SAUG 1402/1) (Anacystis nidulans): kdsB (Q5N120)
- Syntrophobacter fumaroxidans (strain DSM 10017 / MPOB): kdsB (A0LE62)
- Syntrophotalea carbinolica (strain DSM 2380 / NBRC 103641 / GraBd1) (Pelobacter carbinolicus): kdsB (Q3A370)
- Syntrophus aciditrophicus (strain SB): kdsB (Q2LY80)
- Teredinibacter turnerae (strain ATCC 39867 / T7901): kdsB (C5BL28)
- Thermodesulfovibrio yellowstonii (strain ATCC 51303 / DSM 11347 / YP87): kdsB (B5YGT5)
- Thioalkalivibrio sulfidiphilus (strain HL-EbGR7): kdsB (B8GR40)
- Thiobacillus denitrificans (strain ATCC 25259 / T1): kdsB (Q3SIR7)
- Tolumonas auensis (strain DSM 9187 / NBRC 110442 / TA 4): kdsB (C4L8W0)
- Trichlorobacter lovleyi (strain ATCC BAA-1151 / DSM 17278 / SZ) (Geobacter lovleyi): kdsB (B3EAK6)
- Variovorax paradoxus (strain S110): kdsB (C5CKW0)
- Verminephrobacter eiseniae (strain EF01-2): kdsB (A1WSH5)
- Vesicomyosocius okutanii subsp. Calyptogena okutanii (strain HA): kdsB (A5CVZ7)
- Vibrio campbellii (strain ATCC BAA-1116): kdsB (A7MV12)
- Vibrio cholerae serotype O1 (strain ATCC 39315 / El Tor Inaba N16961): kdsB (Q9KQX2)
- Vibrio cholerae serotype O1 (strain ATCC 39541 / Classical Ogawa 395 / O395): kdsB (A5F726)
- Vibrio cholerae serotype O1 (strain M66-2): kdsB (C3LNH9)
- Vibrio parahaemolyticus serotype O3:K6 (strain RIMD 2210633): kdsB (Q87R14)
- Vibrio vulnificus (strain CMCP6): kdsB (Q8DAU9)
- Vibrio vulnificus (strain YJ016): kdsB (Q7MJ10)
- Wigglesworthia glossinidia brevipalpis: kdsB (Q8D2V1)
- Wolinella succinogenes (strain ATCC 29543 / DSM 1740 / CCUG 13145 / JCM 31913 / LMG 7466 / NCTC 11488 / FDC 602W) (Vibrio succinogenes): kdsB (Q7M829)
- Xanthobacter versatilis: kdsB (A7IIM9)
- Xanthomonas campestris pv. campestris (strain 8004): kdsB (Q4UV63)
- Xanthomonas campestris pv. campestris (strain ATCC 33913 / DSM 3586 / NCPPB 528 / LMG 568 / P 25): kdsB (Q8P8W6)
- Xanthomonas campestris pv. campestris (strain B100): kdsB (B0RSI0)
- Xanthomonas citri pv. citri (strain 306): kdsB (Q8PKS3)
- Xanthomonas euvesicatoria pv. vesicatoria (strain 85-10) (Xanthomonas campestris pv. vesicatoria): kdsB (Q3BTC6)
- Xanthomonas oryzae pv. oryzae (strain KACC10331 / KXO85): kdsB (Q5H0H2)
- Xanthomonas oryzae pv. oryzae (strain MAFF 311018): kdsB (Q2P3E9)
- Xylella fastidiosa (strain 9a5c): kdsB (Q9PB46)
- Xylella fastidiosa (strain M12): kdsB (B0U330)
- Xylella fastidiosa (strain M23): kdsB (B2I6C4)
- Xylella fastidiosa (strain Temecula1 / ATCC 700964): kdsB (Q87BW1)
- Yersinia enterocolitica serotype O:8 / biotype 1B (strain NCTC 13174 / 8081): kdsB (A1JMK9)
- Yersinia pestis: kdsB (Q8ZGA4)
- Yersinia pestis (strain Pestoides F): kdsB (A4TN08)
- Yersinia pestis bv. Antiqua (strain Angola): kdsB (A9R7J3)
- Yersinia pestis bv. Antiqua (strain Antiqua): kdsB (Q1CA60)
- Yersinia pestis bv. Antiqua (strain Nepal516): kdsB (Q1CGH5)
- Yersinia pseudotuberculosis serotype I (strain IP32953): kdsB (Q66CH8)
- Yersinia pseudotuberculosis serotype IB (strain PB1/+): kdsB (B2KA34)
- Yersinia pseudotuberculosis serotype O:1b (strain IP 31758): kdsB (A7FJV8)
- Yersinia pseudotuberculosis serotype O:3 (strain YPIII): kdsB (B1JQT6)
- Zea mays (Maize): KDSB (Q9M4G3)
